# IGSF11
Organism: Homo sapiens
Protein name: Immunoglobulin superfamily member 11

Ligands in cell-cell communication lists:
1. VSIR (V-type immunoglobulin domain-containing suppressor of T-cell activation): listed by CellChatDB (via LIANA), CellChatDB v2, Cellinker (via LIANA), NicheNet v2, OmniPath ligrecextra; VISTA signalling; cell-cell contact; KEGG: hsa04514; PMID 32589946
2. IGSF10 (Immunoglobulin superfamily member 10): listed by Cellinker (via LIANA), NicheNet v2
3. PCDHB3 (Protocadherin beta-3): listed by Cellinker (via LIANA), NicheNet v2
4. CLEC2L (C-type lectin domain family 2 member L): listed by NicheNet v2
5. EPGN (Epigen): listed by NicheNet v2
6. TMEM190 (Transmembrane protein 190): listed by NicheNet v2